Pathway: L-valine biosynthesis
Organism: Citrobacter koseri (strain ATCC BAA-895 / CDC 4225-83 / SGSC4696)

Class: Amino-acid biosynthesis

Sub-pathway: L-valine from pyruvate
Step 2 of 4: Ketol-acid reductoisomerase (NADP(+)), gene ilvC (CKO_00113), UniProt A8ACS4, EC 1.1.1.86
  (2R)-2,3-dihydroxy-3-methylbutanoate + NADP(+) = (2S)-2-acetolactate + NADPH + H(+) [RHEA:22068]
  (2R,3R)-2,3-dihydroxy-3-methylpentanoate + NADP(+) = (S)-2-ethyl-2-hydroxy-3-oxobutanoate + NADPH + H(+) [RHEA:13493]
  Cofactors: Mg(2+)
  Evidence for the pathway: by sequence model
